Reaction: Pyruvate + ATP <-> Phosphoenolpyruvate + ADP (SABIO-RK) (part 2 of 10)

Cupriavidus necator: pyruvate kinase (EC 2.7.1.40). Source: Regulation of the pyruvate kinase from Alcaligenes eutrophus H 16 in vitro and in vivo (PMID 1200735).
  ADP + Phosphoenolpyruvate => Pyruvate + ATP; rate law Michaelis-Menten; pH 7.4, 30 °C; Km(ADP) 0.000145 M, concentration(unknown compound) 0.0035 mg/ml, concentration(ADP) 0 to 0.001 M, concentration(Phosphoenolpyruvate) 0.0016 M
  ADP + Phosphoenolpyruvate => ATP + Pyruvate; rate law Michaelis-Menten; pH 7.4, 30 °C; concentration(Phosphoenolpyruvate) 0.0016 M, concentration(ADP) 0 to 0.001 M, Km(ADP) 0.000111 M, concentration(ATP) 0.005 M, concentration(unknown compound) 0.0035 mg/ml
  Phosphoenolpyruvate + ADP => Pyruvate + ATP; activated by Ribose 5-phosphate; rate law Hill Cooperativity; pH 7.4, 30 °C; concentration(Ribose 5-phosphate) 0.001 M, concentration(unknown compound) 0.0035 mg/ml, S_half(Phosphoenolpyruvate) 7e-05 M, concentration(Phosphoenolpyruvate) 0 to 0.0016 M, Hill coefficient(Phosphoenolpyruvate) 1.1, concentration(ADP) 0.0007 M
Escherichia coli: pyruvate kinase (EC 2.7.1.40).
  Phosphoenolpyruvate + ADP => Pyruvate + ATP; rate law Hill Cooperativity; pH 7.5, 25 °C; Hill coefficient(Phosphoenolpyruvate) 3.2 ± 0.06, S_half(Phosphoenolpyruvate) 0.00363 ± 0.0004 M, kcat/S_half(Phosphoenolpyruvate) 3.39e+04 M^-1 s^-1, kcat 123 ± 8 s^-1, concentration(ADP) 0.002 M
  Phosphoenolpyruvate + ADP => Pyruvate + ATP; rate law Michaelis-Menten; pH 7.5, 25 °C; kcat/Km(ADP) 4.4e+05 M^-1 s^-1, concentration(Phosphoenolpyruvate) 0.002 M, Km(ADP) 0.0003 ± 2e-05 M, kcat 132 ± 7 s^-1, concentration(Fructose 1,6-bisphosphate) 0.002 M
Escherichia coli: pyruvate kinase (EC 2.7.1.40), pykF (P0AD61). Source: The allosteric regulation of Pyruvate kinase.A site-directed mutagenesis study (PMID 10751408).
  ADP + Phosphoenolpyruvate => Pyruvate + ATP; activated by Fructose 1,6-bisphosphate; rate law Hill Cooperativity; pH 7.5, 25 °C; concentration(ADP) 0.002 M, kcat/S_half(Phosphoenolpyruvate) 2e+06 M^-1 s^-1, kcat 160 ± 8 s^-1, S_half(Phosphoenolpyruvate) 8e-05 ± 1e-05 M, concentration(Fructose 1,6-bisphosphate) 0.002 M, Hill coefficient(Phosphoenolpyruvate) 1 ± 0.02
  Phosphoenolpyruvate + ADP => ATP + Pyruvate; activated by Fructose 1,6-bisphosphate; concentration(ADP) 0.002 M, S_half(Phosphoenolpyruvate) 0.0011 ± 0.00011 M, Hill coefficient(Phosphoenolpyruvate) 1.9 ± 0.03, concentration(Fructose 1,6-bisphosphate) 0.002 M, kcat 111 ± 6 s^-1, kcat/S_half(Phosphoenolpyruvate) 1.009e+05 M^-1 s^-1
  Phosphoenolpyruvate + ADP => Pyruvate + ATP; activated by Fructose 1,6-bisphosphate; kcat/S_half(Phosphoenolpyruvate) 1.253e+06 M^-1 s^-1, concentration(ADP) 0.002 M, Hill coefficient(Phosphoenolpyruvate) 0.7 ± 0.01, S_half(Phosphoenolpyruvate) 0.00015 ± 2e-05 M, kcat 188 ± 9 s^-1, concentration(Fructose 1,6-bisphosphate) 0.002 M
  Phosphoenolpyruvate + ADP => ATP + Pyruvate; activated by Fructose 1,6-bisphosphate; rate law Hill Cooperativity; pH 7.5, 25 °C; concentration(Phosphoenolpyruvate) 0.001 M, S_half(Fructose 1,6-bisphosphate) 4.5e-05 ± 5e-06 M, kcat 127 ± 6 s^-1, Hill coefficient(Fructose 1,6-bisphosphate) 1.96 ± 0.004, concentration(ADP) 0.002 M, kcat/S_half(Fructose 1,6-bisphosphate) 2.822e+06 M^-1 s^-1
  Phosphoenolpyruvate + ADP => ATP + Pyruvate; activated by Fructose 1,6-bisphosphate; kcat/S_half(Fructose 1,6-bisphosphate) 7.184e+05 M^-1 s^-1, S_half(Fructose 1,6-bisphosphate) 0.000206 ± 1.4e-05 M, kcat 148 ± 7 s^-1, Hill coefficient(Fructose 1,6-bisphosphate) 1.91 ± 0.082, concentration(Phosphoenolpyruvate) 0.001 M, concentration(ADP) 0.002 M
Escherichia coli: pyruvate kinase (EC 2.7.1.40), pykF (P0AD61). Source: Fructose-1,6-bisphosphate-activated pyruvate kinase from Escherichia coli. Nature of bonds involved in the allosteric mechanism (PMID 2202599).
  ADP + Phosphoenolpyruvate => ATP + Pyruvate; rate law Hill Cooperativity; pH 7.5, 25 °C; S_half(Phosphoenolpyruvate) 0.0043 M, Hill coefficient(Phosphoenolpyruvate) 3.15, concentration(Phosphoenolpyruvate) 0 to 0.01 M, concentration(unknown compound) 0.001 mg/ml, concentration(ADP) 0.002 M
  ADP + Phosphoenolpyruvate => Pyruvate + ATP; activated by Fructose 1,6-bisphosphate; rate law Hill Cooperativity; pH 7.5, 25 °C; concentration(ADP) 0.002 M, Hill coefficient(Phosphoenolpyruvate) 1.05, concentration(Fructose 1,6-bisphosphate) 0.002 M, concentration(unknown compound) 0.001 mg/ml, S_half(Phosphoenolpyruvate) 8e-05 M, concentration(Phosphoenolpyruvate) 0 to 0.01 M
  ADP + Phosphoenolpyruvate => ATP + Pyruvate; activated by Fructose 1,6-bisphosphate; concentration(ADP) 0.002 M, S_half(Fructose 1,6-bisphosphate) 4e-05 M, concentration(Enzyme) 0.001 mg/ml, concentration(Phosphoenolpyruvate) 0.002 M
  ADP + Phosphoenolpyruvate => ATP + Pyruvate; activated by Fructose 2,6-bisphosphate; rate law Hill Cooperativity; pH 7.5, 25 °C; concentration(Fructose 2,6-bisphosphate) 0.005 M, concentration(unknown compound) 0.001 mg/ml, S_half(Phosphoenolpyruvate) 0.00159 M, Hill coefficient(Phosphoenolpyruvate) 1.88, concentration(Phosphoenolpyruvate) 0 to 0.01 M, concentration(ADP) 0.002 M
  ADP + Phosphoenolpyruvate => Pyruvate + ATP; activated by Fructose 2,6-bisphosphate; S_half(Fructose 2,6-bisphosphate) 0.00255 M, concentration(Phosphoenolpyruvate) 0.002 M, concentration(ADP) 0.002 M, concentration(Enzyme) 0.001 mg/ml
  ADP + Phosphoenolpyruvate => Pyruvate + ATP; activated by Ribulose 1,5-bisphosphate; rate law Hill Cooperativity; pH 7.5, 25 °C; concentration(Ribulose 1,5-bisphosphate) 0.005 M, Hill coefficient(Phosphoenolpyruvate) 1.75, concentration(unknown compound) 0.001 mg/ml, S_half(Phosphoenolpyruvate) 0.00108 M, concentration(Phosphoenolpyruvate) 0 to 0.01 M, concentration(ADP) 0.002 M
  Phosphoenolpyruvate + ADP => ATP + Pyruvate; activated by Ribulose 1,5-bisphosphate; concentration(Phosphoenolpyruvate) 0.002 M, concentration(ADP) 0.002 M, S_half(Ribulose 1,5-bisphosphate) 0.00168 M, concentration(Enzyme) 0.001 mg/ml
  Phosphoenolpyruvate + ADP => ATP + Pyruvate; activated by 5-Phospho-alpha-D-ribose 1-diphosphate; rate law Hill Cooperativity; pH 7.5, 25 °C; concentration(unknown compound) 0.001 mg/ml, Hill coefficient(Phosphoenolpyruvate) 2.07, concentration(5-Phospho-alpha-D-ribose 1-diphosphate) 0.005 M, concentration(ADP) 0.002 M, concentration(Phosphoenolpyruvate) 0 to 0.01 M, S_half(Phosphoenolpyruvate) 0.00107 M
  ADP + Phosphoenolpyruvate => ATP + Pyruvate; activated by 5-Phospho-alpha-D-ribose 1-diphosphate; S_half(5-Phosphoribosyl 1-pyrophosphate) 0.00195 M, concentration(ADP) 0.002 M, concentration(Phosphoenolpyruvate) 0.002 M, concentration(Enzyme) 0.001 mg/ml
  Phosphoenolpyruvate + ADP => Pyruvate + ATP; activated by Fructose 1,6-bisphosphate; rate law Michaelis-Menten; pH 7.5, 25 °C; Km(Phosphoenolpyruvate) 8e-05 M, concentration(unknown compound) 0.001 mg/ml, concentration(ADP) 0.002 M, concentration(Phosphoenolpyruvate) 0 to 0.01 M, concentration(Fructose 1,6-bisphosphate) 0.002 M
  Phosphoenolpyruvate + ADP => Pyruvate + ATP; activated by Fructose 1,6-bisphosphate; rate law Michaelis-Menten; pH 7.5, 25 °C; concentration(Phosphoenolpyruvate) 0 to 0.01 M, concentration(unknown compound) 0.001 mg/ml, concentration(Formamide) 0.1, Km(Phosphoenolpyruvate) 8e-05 M, concentration(Fructose 1,6-bisphosphate) 0.002 M, concentration(ADP) 0.002 M
  Phosphoenolpyruvate + ADP => ATP + Pyruvate; activated by Fructose 1,6-bisphosphate; inhibited by NaCl; rate law Competitive inhibition; pH 7.5, 25 °C; Km(Phosphoenolpyruvate) 0.00055 M, concentration(ADP) 0.002 M, concentration(unknown compound) 0.001 mg/ml, concentration(Phosphoenolpyruvate) 0 to 0.01 M, concentration(Fructose 1,6-bisphosphate) 0.002 M, concentration(NaCl) 0.2 M
  ADP + Phosphoenolpyruvate => Pyruvate + ATP; activated by Fructose 1,6-bisphosphate; concentration(Phosphoenolpyruvate) 0.002 M, concentration(Enzyme) 0.001 mg/ml, S_half(Fructose 1,6-bisphosphate) 4e-05 M, concentration(Fructose 1,6-bisphosphate) 0 to 0.002 M, concentration(ADP) 0.002 M
  Phosphoenolpyruvate + ADP => ATP + Pyruvate; activated by Fructose 1,6-bisphosphate; concentration(Enzyme) 0.001 mg/ml, concentration(ADP) 0.002 M, S_half(Fructose 1,6-bisphosphate) 2e-05 M, concentration(Phosphoenolpyruvate) 0.002 M, concentration(Fructose 1,6-bisphosphate) 0 to 0.002 M, concentration(Formamide) 0.1
  Phosphoenolpyruvate + ADP => Pyruvate + ATP; activated by Fructose 1,6-bisphosphate; inhibited by NaCl; concentration(Enzyme) 0.001 mg/ml, concentration(Fructose 1,6-bisphosphate) 0 to 0.002 M, concentration(NaCl) 0.2 M, S_half(Fructose 1,6-bisphosphate) 0.00036 M, concentration(ADP) 0.002 M, concentration(Phosphoenolpyruvate) 0.0055 M
Escherichia coli: pyruvate kinase (EC 2.7.1.40), pykF (P0AD61). Source: The control of pyruvate kinases of Escherichia coli. I. Physicochemical and regulatory properties of the enzyme activated by fructose 1,6-diphosphate (PMID 4588693).
  ADP + Phosphoenolpyruvate => ATP + Pyruvate; cofactor Mg2+; rate law Hill Cooperativity; pH 7; concentration(Mg2+) 0.01 M, Hill coefficient(Phosphoenolpyruvate) 3, S_half(Phosphoenolpyruvate) 0.004 M, concentration(Phosphoenolpyruvate) 0.0005 to 0.01 M, concentration(ADP) 0.00133 M
  ADP + Phosphoenolpyruvate => ATP + Pyruvate; activated by Fructose 1,6-bisphosphate; cofactor Mg2+; rate law Michaelis-Menten; pH 7; Km(Phosphoenolpyruvate) 3e-05 M, concentration(Mg2+) 0.01 M, concentration(Phosphoenolpyruvate) 0 to 0.003 M, concentration(Fructose 1,6-bisphosphate) 0.001 M, concentration(ADP) 0.00133 M
  ADP + Phosphoenolpyruvate => Pyruvate + ATP; activated by Fructose 1,6-bisphosphate; cofactor Mn2+; rate law Michaelis-Menten; pH 7; concentration(ADP) 0.00133 M, concentration(Mn2+) 0.002 M, Km(Phosphoenolpyruvate) 8e-06 M, concentration(Fructose 1,6-bisphosphate) 0.001 M, concentration(Phosphoenolpyruvate) 0 to 0.00015 M
  Phosphoenolpyruvate + ADP => ATP + Pyruvate; cofactor Mn2+; S_half(Phosphoenolpyruvate) 0.00012 M, concentration(Phosphoenolpyruvate) 4e-05 to 0.0005 M, concentration(ADP) 0.00133 M, concentration(Mn2+) 0.002 M
  ADP + Phosphoenolpyruvate => ATP + Pyruvate; activated by Fructose 1,6-bisphosphate; cofactor Mg2+; rate law Michaelis-Menten; pH 7; Vmax 0.0009167 mol s^-1 g^-1, concentration(Fructose 1,6-bisphosphate) 0.001 M, concentration(ADP) 0 to 0.00133 M, Km(ADP) 0.00024 M, concentration(Mg2+) 0.01 M, concentration(Phosphoenolpyruvate) 0.001 M
  ADP + Phosphoenolpyruvate => ATP + Pyruvate; activated by Fructose 1,6-bisphosphate; inhibited by GTP; cofactor Mg2+; rate law Inhibition; pH 7; concentration(ADP) 0.00133 M, concentration(Mg2+) 0.01 M, concentration(Fructose 1,6-bisphosphate) 0.0005 M, concentration(Phosphoenolpyruvate) 0.0002 M, Ki(GTP) 0.0023 M
  Phosphoenolpyruvate + ADP => ATP + Pyruvate; activated by Fructose 1,6-bisphosphate; cofactor Mg2+; rate law Michaelis-Menten; pH 7; concentration(Phosphoenolpyruvate) 0.0002 M, concentration(Mg2+) 0 to 0.01 M, concentration(Fructose 1,6-bisphosphate) 0.001 M, concentration(ADP) 0.00133 M, Km(Mg2+) 0.0004 M
  Phosphoenolpyruvate + ADP => ATP + Pyruvate; activated by Fructose 1,6-bisphosphate; cofactor Mn2+; rate law Michaelis-Menten; pH 7; Km(Mn2+) 4e-05 M, concentration(Phosphoenolpyruvate) 0.001 M, concentration(Mn2+) 2e-05 to 0.0005 M, concentration(Fructose 1,6-bisphosphate) 0.001 M, concentration(ADP) 0.00133 M
  Phosphoenolpyruvate + ADP => Pyruvate + ATP; cofactor Mn2+; concentration(Mn2+) 0.00015 to 0.0006 M, concentration(Phosphoenolpyruvate) 0.001 M, concentration(ADP) 0.00133 M, S_half(Mn2+) 0.00027 M
  ADP + Phosphoenolpyruvate => ATP + Pyruvate; activated by Fructose 1,6-bisphosphate; cofactor Mn2+; rate law Activation; pH 7; Km(Fructose 1,6-bisphosphate) 1.3e-05 M, concentration(ADP) 0.00133 M, concentration(Mn2+) 0.002 M, concentration(Phosphoenolpyruvate) 0.0001 M, concentration(Fructose 1,6-bisphosphate) 0 to 0.001 M
  Phosphoenolpyruvate + ADP => Pyruvate + ATP; activated by Fructose 1,6-bisphosphate; cofactor Mn2+; rate law Activation; pH 7; Km(Fructose 1,6-bisphosphate) 5.5e-06 M, concentration(Mn2+) 0.002 M, concentration(ADP) 0.00133 M, concentration(Phosphoenolpyruvate) 0.0003 M, concentration(Fructose 1,6-bisphosphate) 0 to 0.001 M
Homo sapiens: pyruvate kinase (EC 2.7.1.40).
  ADP + Phosphoenolpyruvate => ATP + Pyruvate; pH 7.3, 37 °C; concentration(Phosphoenolpyruvate) 1e-05 to 0.01 M, Km(Phosphoenolpyruvate) 0.0015 to 0.0016 M, concentration(ATP) 0.001 M, Hill coefficient(Phosphoenolpyruvate) 1.4 to 1.5, concentration(ADP) 0.0005 M
  Phosphoenolpyruvate + ADP => Pyruvate + ATP; pH 7.3, 37 °C; concentration(Phosphoenolpyruvate) 1e-05 to 0.01 M, concentration(ADP) 0.0005 M, Km(Phosphoenolpyruvate) 9e-05 to 0.00018 M, concentration(Fructose 1,6-bisphosphate) 0.0005 M, Hill coefficient(Phosphoenolpyruvate) 0.8 to 1.1
  ADP + Phosphoenolpyruvate => Pyruvate + ATP; pH 7.3, 37 °C; concentration(Phosphoenolpyruvate) 1e-05 to 0.01 M, concentration(ADP) 0.0005 M, Hill coefficient(Phosphoenolpyruvate) 1.7 to 3.3, Km(Phosphoenolpyruvate) 0.0022 to 0.0033 M, concentration(Alanine) 0.003 M
  ADP + Phosphoenolpyruvate => Pyruvate + ATP; pH 7.3, 37 °C; concentration(ATP) 0.001 M, Hill coefficient(Phosphoenolpyruvate) 2 to 3.3, Km(Phosphoenolpyruvate) 0.0022 to 0.0023 M, concentration(ADP) 0.0005 M, concentration(Phosphoenolpyruvate) 1e-05 to 0.01 M
  ADP + Phosphoenolpyruvate => Pyruvate + ATP; pH 7.3, 37 °C; concentration(Phosphoenolpyruvate) 1e-05 to 0.01 M, Km(Phosphoenolpyruvate) 0.0012 M, Hill coefficient(Phosphoenolpyruvate) 2.5, concentration(Alanine) 0.003 M, concentration(ADP) 0.0005 M
Homo sapiens: pyruvate kinase (EC 2.7.1.40), PKM (P14618). Source: Structural basis for tumor pyruvate kinase M2 allosteric regulation and catalysis (PMID 15996096).
  Phosphoenolpyruvate + ADP => Pyruvate + ATP; activated by Fructose 1,6-bisphosphate; rate law Michaelis-Menten; recombinant; pH 8, 32 °C; Km(ADP) 0.00024 ± 3e-05 M, concentration(ADP) 0 to 0.005 M, concentration(Phosphoenolpyruvate) 0.005 M, concentration(Fructose 1,6-bisphosphate) 0.002 M, Hill coefficient(ADP) 1, Vmax 0.003567 ± 0.0001 katal g^-1
  Phosphoenolpyruvate + ADP => Pyruvate + ATP; rate law Michaelis-Menten; recombinant; pH 8, 32 °C; concentration(ADP) 0 to 0.005 M, concentration(Phosphoenolpyruvate) 0.005 M, Vmax 0.004217 ± 0.0001 katal g^-1, Hill coefficient(ADP) 1, Km(ADP) 0.00034 ± 2e-05 M
  ADP + Phosphoenolpyruvate => Pyruvate + ATP; activated by Fructose 1,6-bisphosphate; rate law Michaelis-Menten; recombinant; pH 8, 32 °C; concentration(Fructose 1,6-bisphosphate) 0.002 M, Hill coefficient(Phosphoenolpyruvate) 1, Vmax 0.003633 ± 6.667e-05 katal g^-1, concentration(ADP) 0.005 M, concentration(Phosphoenolpyruvate) 0 to 0.005 M, Km(Phosphoenolpyruvate) 0.00017 ± 1e-05 M
  ADP + Phosphoenolpyruvate => ATP + Pyruvate; rate law Hill Cooperativity; recombinant; pH 8, 32 °C; concentration(ADP) 0.005 M, Vmax 0.005167 ± 0.0006167 katal g^-1, concentration(Phosphoenolpyruvate) 0 to 0.005 M, Km(Phosphoenolpyruvate) 0.0021 ± 0.0007 M, Hill coefficient(Phosphoenolpyruvate) 1.6 ± 0.1
  ADP + Phosphoenolpyruvate => Pyruvate + ATP; inhibited by Oxalate; rate law Competitive inhibition; recombinant; pH 8, 32 °C; concentration(Phosphoenolpyruvate) 0 to 0.005 M, Vmax 0.00475 katal g^-1, concentration(Oxalate) 0 to 0.0016 M, Ki(Oxalate) 0.00022 ± 6e-05 M, concentration(ADP) 0.005 M
  ADP + Phosphoenolpyruvate => ATP + Pyruvate; activated by Fructose 1,6-bisphosphate; inhibited by Oxalate; rate law Competitive inhibition; recombinant; pH 8, 32 °C; concentration(Oxalate) 0 to 0.0004 M, concentration(Fructose 1,6-bisphosphate) 0.002 M, concentration(ADP) 0.005 M, Vmax 0.003783 katal g^-1, concentration(Phosphoenolpyruvate) 0 to 0.005 M, Ki(Oxalate) 2.4e-05 ± 4e-06 M
Homo sapiens: pyruvate kinase (EC 2.7.1.40), PKM (P14618). Source: An in vitro novel mechanism of regulating the activity of pyruvate kinase M2 by thyroid hormone and fructose 1, 6-bisphosphate (PMID 1854723).
  ADP + Phosphoenolpyruvate => ATP + Pyruvate; tissue A431 cell; activated by Fructose 1,6-bisphosphate; recombinant; 22 °C; concentration(unknown compound) 5e-05 mg/ml, Km(ADP) 0.00063 ± 9e-05 M, Vmax 0.008167 ± 0.00045 katal g^-1, concentration(Phosphoenolpyruvate) 0 to 0.005 M, Km(Phosphoenolpyruvate) 0.00013 ± 1e-05 M, concentration(ADP) 0 to 0.005 M, concentration(Fructose 1,6-bisphosphate) 0.002 M
  Phosphoenolpyruvate + ADP => Pyruvate + ATP; tissue A431 cell; recombinant; 22 °C; concentration(ADP) 0 to 0.005 M, Vmax 0.001733 ± 0.0004333 katal g^-1, concentration(unknown compound) 0.0004 mg/ml, Km(ADP) 0.00052 ± 0.00026 M, Km(Phosphoenolpyruvate) 0.0024 ± 0.001 M, concentration(Phosphoenolpyruvate) 0 to 0.005 M
  Phosphoenolpyruvate + ADP => ATP + Pyruvate; tissue A431 cell; recombinant; 22 °C; concentration(Phosphoenolpyruvate) 0 to 0.005 M, Km(Phosphoenolpyruvate) 0.00155 ± 0.00073 M, concentration(ADP) 0 to 0.005 M, concentration(unknown compound) 0.00015 mg/ml, Km(ADP) 0.00385 ± 0.0024 M, Vmax 0.0003667 ± 0.00015 katal g^-1
  Phosphoenolpyruvate + ADP => Pyruvate + ATP; tissue A431 cell; inhibited by Triiodothyronine; rate law Inhibition; recombinant; 22 °C; Ki(Triiodothyronine) 2e-08 M, concentration(ADP) 0.002 M, concentration(Phosphoenolpyruvate) 0.002 M, Kd(Triiodothyronine) 1.7e+07 ± 3e+06 M^-1
  Phosphoenolpyruvate + ADP => ATP + Pyruvate; tissue A431 cell; inhibited by L-Thyroxine; rate law Inhibition; recombinant; 22 °C; concentration(ADP) 0.002 M, Ki(L-Thyroxine) 1e-07 M, concentration(Phosphoenolpyruvate) 0.002 M
  ADP + Phosphoenolpyruvate => ATP + Pyruvate; tissue A431 cell; inhibited by 3,3'5-Triiodothyropropionic acid; rate law Inhibition; recombinant; 22 °C; Ki(3,3'5-Triiodothyropropionic acid) 3e-07 M, concentration(ADP) 0.002 M, concentration(Phosphoenolpyruvate) 0.002 M
  Phosphoenolpyruvate + ADP => ATP + Pyruvate; tissue A431 cell; inhibited by 3'-Isopropyl-3,5-diiodo-L-thyronine; rate law Inhibition; recombinant; 22 °C; concentration(Phosphoenolpyruvate) 0.002 M, concentration(ADP) 0.002 M, Ki(3'-Isopropyl-3,5-diiodo-L-thyronine) 1e-06 M
Homo sapiens: pyruvate kinase (EC 2.7.1.40), PKLR (P30613). Source: Human erythrocyte pyruvate kinase: characterization of the recombinant enzyme and a mutant form (R510Q) causing nonspherocytic hemolytic anemia (PMID 11698298).
  Phosphoenolpyruvate + ADP => Pyruvate + ATP; tissue erythrocyte; recombinant; pH 8, 37 °C; concentration(Phosphoenolpyruvate) 0 to 0.01 M, concentration(unknown compound) 0.0005 to 0.001 mg/ml, concentration(ADP) 0.0015 M, kcat 355 ± 12 s^-1, Hill coefficient(Phosphoenolpyruvate) 1.6 ± 0.16, Km(Phosphoenolpyruvate) 0.0011 ± 4e-05 M, kcat/Km(Phosphoenolpyruvate) 3.23e+05 M^-1 s^-1
  Phosphoenolpyruvate + ADP => Pyruvate + ATP; tissue erythrocyte; kcat 340 ± 10 s^-1, concentration(ADP) 0.0015 M, Km(Phosphoenolpyruvate) 0.0016 ± 0.00011 M, kcat/Km(Phosphoenolpyruvate) 2.12e+05 M^-1 s^-1, concentration(Phosphoenolpyruvate) 0 to 0.01 M, concentration(Enzyme) 0.0005 to 0.001 mg/ml, Hill coefficient(Phosphoenolpyruvate) 1.75 ± 0.19
  Phosphoenolpyruvate + ADP => Pyruvate + ATP; tissue erythrocyte; activated by Fructose 1,6-bisphosphate; concentration(Fructose 1,6-bisphosphate) 0.001 M, kcat 304 ± 12 s^-1, Km(Phosphoenolpyruvate) 0.00036 ± 2e-05 M, concentration(Phosphoenolpyruvate) 0 to 0.01 M, concentration(Enzyme) 0.0005 to 0.001 mg/ml, concentration(ADP) 0.0015 M, Hill coefficient(Phosphoenolpyruvate) 1.08 ± 0.08, kcat/Km(Phosphoenolpyruvate) 9.8e+05 M^-1 s^-1
  Phosphoenolpyruvate + ADP => Pyruvate + ATP; tissue erythrocyte; activated by Fructose 1,6-bisphosphate; recombinant; pH 8, 37 °C; Hill coefficient(Phosphoenolpyruvate) 1.05 ± 0.07, concentration(unknown compound) 0.0005 to 0.001 mg/ml, kcat/Km(Phosphoenolpyruvate) 1.972e+06 M^-1 s^-1, concentration(Phosphoenolpyruvate) 0 to 0.01 M, kcat 355 ± 11 s^-1, concentration(Fructose 1,6-bisphosphate) 0.001 M, Km(Phosphoenolpyruvate) 0.00018 ± 2e-05 M, concentration(ADP) 0.0015 M
  ADP + Phosphoenolpyruvate => ATP + Pyruvate; tissue erythrocyte; activated by Fructose 1,6-bisphosphate; recombinant; pH 8, 37 °C; concentration(Phosphoenolpyruvate) 0.005 M, kcat 355 ± 13 s^-1, kcat/Km(ADP) 2.088e+06 M^-1 s^-1, Km(ADP) 0.00017 ± 1e-05 M, concentration(unknown compound) 0.0005 to 0.001 mg/ml, concentration(ADP) 0 to 0.004 M
  Phosphoenolpyruvate + ADP => ATP + Pyruvate; tissue erythrocyte; concentration(Phosphoenolpyruvate) 0.005 M, concentration(Enzyme) 0.0005 to 0.001 mg/ml, Km(ADP) 0.00024 ± 2e-05 M, kcat/Km(ADP) 1.463e+06 M^-1 s^-1, concentration(ADP) 0 to 0.004 M, kcat 351 ± 10 s^-1
  Phosphoenolpyruvate + ADP => ATP + Pyruvate; tissue erythrocyte; activated by Fructose 1,6-bisphosphate; recombinant; pH 8, 37 °C; kcat 349 ± 7 s^-1, Hill coefficient(Phosphoenolpyruvate) 2.09 ± 0.11, kcat/Km(Phosphoenolpyruvate) 1.78e+05 M^-1 s^-1, concentration(Fructose 1,6-bisphosphate) 0 M, concentration(ADP) 0.0015 M, concentration(unknown compound) 0.0005 to 0.001 mg/ml, Km(Phosphoenolpyruvate) 0.00196 ± 0.00015 M, concentration(Phosphoenolpyruvate) 0 to 0.01 M, concentration(ATP) 0.0015 M
  Phosphoenolpyruvate + ADP => Pyruvate + ATP; tissue erythrocyte; activated by Fructose 1,6-bisphosphate; concentration(Enzyme) 0.0005 to 0.001 mg/ml, concentration(Fructose 1,6-bisphosphate) 0 M, concentration(ATP) 0.0015 M, Hill coefficient(Phosphoenolpyruvate) 1.99 ± 0.14, kcat/Km(Phosphoenolpyruvate) 8.42e+04 M^-1 s^-1, Km(Phosphoenolpyruvate) 0.00392 ± 0.00035 M, concentration(Phosphoenolpyruvate) 0 to 0.01 M, concentration(ADP) 0.0015 M, kcat 330 ± 8 s^-1
  Phosphoenolpyruvate + ADP => ATP + Pyruvate; tissue erythrocyte; activated by Fructose 1,6-bisphosphate; concentration(ADP) 0.0015 M, concentration(Phosphoenolpyruvate) 0 to 0.01 M, kcat 305 ± 10 s^-1, concentration(Enzyme) 0.0005 to 0.001 mg/ml, concentration(Fructose 1,6-bisphosphate) 3e-05 M, kcat/Km(Phosphoenolpyruvate) 3.21e+05 M^-1 s^-1, Hill coefficient(Phosphoenolpyruvate) 2.02 ± 0.13, concentration(ATP) 0.0015 M, Km(Phosphoenolpyruvate) 0.00095 ± 5e-05 M
  Phosphoenolpyruvate + ADP => Pyruvate + ATP; tissue erythrocyte; activated by Fructose 1,6-bisphosphate; recombinant; pH 8, 37 °C; kcat/Km(Phosphoenolpyruvate) 8.33e+05 M^-1 s^-1, concentration(ATP) 0.0015 M, kcat 350 ± 10 s^-1, concentration(ADP) 0.0015 M, concentration(unknown compound) 0.0005 to 0.001 mg/ml, concentration(Phosphoenolpyruvate) 0 to 0.01 M, Km(Phosphoenolpyruvate) 0.00042 ± 2e-05 M, Hill coefficient(Phosphoenolpyruvate) 1.17 ± 0.11, concentration(Fructose 1,6-bisphosphate) 3e-05 M
  Phosphoenolpyruvate + ADP => ATP + Pyruvate; tissue erythrocyte; activated by Fructose 1,6-bisphosphate; recombinant; pH 8, 37 °C; concentration(ADP) 0.0015 M, Km(Fructose 1,6-bisphosphate) 0.0034 ± 2e-05 M, concentration(Phosphoenolpyruvate) 0.0001 M, concentration(unknown compound) 0.0005 to 0.001 mg/ml, kcat 64.9 ± 5 s^-1, Hill coefficient(Fructose 1,6-bisphosphate) 1.56 ± 0.09, concentration(Fructose 1,6-bisphosphate) 0 to 2.5e-05 M
  ADP + Phosphoenolpyruvate => ATP + Pyruvate; tissue erythrocyte; activated by Fructose 1,6-bisphosphate; concentration(Fructose 1,6-bisphosphate) 0 to 2.5e-05 M, Hill coefficient(Fructose 1,6-bisphosphate) 1.01 ± 0.11, concentration(Phosphoenolpyruvate) 0.0001 M, concentration(Enzyme) 0.0005 to 0.001 mg/ml, kcat 35.9 ± 6 s^-1, concentration(ADP) 0.0015 M, Km(Fructose 1,6-bisphosphate) 0.0005 ± 1e-05 M
  ADP + Phosphoenolpyruvate => Pyruvate + ATP; tissue erythrocyte; activated by Fructose 1,6-bisphosphate; concentration(Enzyme) 0.0005 to 0.001 mg/ml, Km(Fructose 1,6-bisphosphate) 0.0008 ± 1e-05 M, concentration(Phosphoenolpyruvate) 0.0001 M, concentration(Fructose 1,6-bisphosphate) 0 to 2.5e-05 M, kcat 14.4 ± 6 s^-1, Hill coefficient(Fructose 1,6-bisphosphate) 1.1 ± 0.11, concentration(ADP) 0.0015 M, concentration(ATP) 0.0015 M
  Phosphoenolpyruvate + ADP => ATP + Pyruvate; tissue erythrocyte; activated by Fructose 1,6-bisphosphate; recombinant; pH 8, 37 °C; Hill coefficient(Fructose 1,6-bisphosphate) 1.81 ± 0.09, concentration(unknown compound) 0.0005 to 0.001 mg/ml, Km(Fructose 1,6-bisphosphate) 0.0067 ± 2e-05 M, kcat 64.9 ± 5 s^-1, concentration(ADP) 0.0015 M, concentration(ATP) 0.0015 M, concentration(Phosphoenolpyruvate) 0.0001 M, concentration(Fructose 1,6-bisphosphate) 0 to 2.5e-05 M
Homo sapiens: pyruvate kinase (EC 2.7.1.40), PKLR (P30613). Source: Kinetic studies on the inhibition of glycolytic kinases of human erythrocytes by 2,3-Diphosphoglyceric acid (PMID 4258865).
  ATP + Pyruvate => Phosphoenolpyruvate + ADP; tissue erythrocyte; inhibited by 2,3-Bisphosphoglycerate; cofactor Mg2+; rate law Noncompetitive inhibition; pH 8, 23 °C; concentration(Phosphoenolpyruvate) 0.0001 to 0.001 M, concentration(2,3-Bisphosphoglycerate) 0 to 0.01 M, concentration(Mg2+) 0.001 M, Ki(2,3-Bisphosphoglycerate) 0.0035 M, Km(Phosphoenolpyruvate) 0.00015 M, concentration(ADP) 0.00015 M
  ATP + Pyruvate => ADP + Phosphoenolpyruvate; tissue erythrocyte; activated by 2,3-Bisphosphoglycerate; cofactor Mg2+; rate law Competitive inhibition; pH 8, 23 °C; Ki(2,3-Bisphosphoglycerate) 0.00125 M, concentration(ADP) 5e-05 to 0.001 M, Km(ADP) 9.1e-05 M, concentration(2,3-Bisphosphoglycerate) 0 to 0.01 M, concentration(Mg2+) 0.001 M, concentration(Phosphoenolpyruvate) 0.0003 M
  Pyruvate + ATP => Phosphoenolpyruvate + ADP; tissue erythrocyte; inhibited by 2,3-Bisphosphoglycerate; cofactor Mg2+; rate law Competitive inhibition; pH 8, 23 °C; Ki(2,3-Bisphosphoglycerate) 0.002 M, concentration(ADP) 0.00015 M, concentration(2,3-Bisphosphoglycerate) 0 to 0.01 M, concentration(Mg2+) 0.0004 to 0.004 M, concentration(Phosphoenolpyruvate) 0.0003 M, Km(Mg2+) 0.001 M
Homo sapiens: pyruvate kinase (EC 2.7.1.40), PKLR (P30613). Source: Phosphorylation of human erythrocyte pyruvate kinase by soluble cyclic-AMP-dependent protein kinases (PMID 6250830).
  ADP + Phosphoenolpyruvate => ATP + Pyruvate; tissue erythrocyte; pH 7.3, 37 °C; Hill coefficient(Phosphoenolpyruvate) 1 to 1.4, concentration(Phosphoenolpyruvate) 1e-05 to 0.01 M, Km(Phosphoenolpyruvate) 0.0006 to 0.00076 M, concentration(ADP) 0.0005 M
  Phosphoenolpyruvate + ADP => Pyruvate + ATP; tissue erythrocyte; inhibited by Alanine; pH 7.3, 37 °C; concentration(Alanine) 0.003 M, Km(Phosphoenolpyruvate) 0.0011 to 0.0017 M, Hill coefficient(Phosphoenolpyruvate) 1.5 to 2.2, concentration(Phosphoenolpyruvate) 1e-05 to 0.01 M, concentration(ADP) 0.0005 M
  Phosphoenolpyruvate + ADP => Pyruvate + ATP; tissue erythrocyte; activated by Fructose 1,6-bisphosphate; pH 7.3, 37 °C; concentration(ADP) 0.0005 M, concentration(Fructose 1,6-bisphosphate) 0.0005 M, Km(Phosphoenolpyruvate) 8e-05 to 0.00014 M, concentration(Phosphoenolpyruvate) 1e-05 to 0.01 M, Hill coefficient(Phosphoenolpyruvate) 0.8 to 1.05
  ADP + Phosphoenolpyruvate => Pyruvate + ATP; tissue erythrocyte; pH 7.3, 37 °C; concentration(ADP) 0.0005 M, Hill coefficient(Phosphoenolpyruvate) 1.5 to 2, Km(Phosphoenolpyruvate) 0.0011 to 0.00151 M, concentration(Phosphoenolpyruvate) 1e-05 to 0.01 M
  ADP + Phosphoenolpyruvate => ATP + Pyruvate; tissue liver; pH 7.3, 37 °C; Km(Phosphoenolpyruvate) 0.0004 M, Hill coefficient(Phosphoenolpyruvate) 1.7, concentration(ADP) 0.0005 M, concentration(Phosphoenolpyruvate) 1e-05 to 0.01 M
  Phosphoenolpyruvate + ADP => Pyruvate + ATP; tissue liver; pH 7.3, 37 °C; concentration(ATP) 0.001 M, concentration(Phosphoenolpyruvate) 1e-05 to 0.01 M, concentration(ADP) 0.0005 M, Km(Phosphoenolpyruvate) 0.00105 M, Hill coefficient(Phosphoenolpyruvate) 2.2
  Phosphoenolpyruvate + ADP => Pyruvate + ATP; tissue liver; activated by Fructose 1,6-bisphosphate; pH 7.3, 37 °C; concentration(Phosphoenolpyruvate) 1e-05 to 0.01 M, concentration(ADP) 0.0005 M, concentration(Fructose 1,6-bisphosphate) 0.0005 M, Km(Phosphoenolpyruvate) 4e-05 M, Hill coefficient(Phosphoenolpyruvate) 1
  Phosphoenolpyruvate + ADP => ATP + Pyruvate; tissue liver; activated by Fructose 1,6-bisphosphate; pH 7.3, 37 °C; concentration(Fructose 1,6-bisphosphate) 0.0005 M, Km(Phosphoenolpyruvate) 6e-05 M, Hill coefficient(Phosphoenolpyruvate) 1, concentration(ADP) 0.0005 M, concentration(Phosphoenolpyruvate) 1e-05 to 0.01 M
  Phosphoenolpyruvate + ADP => ATP + Pyruvate; tissue liver; pH 7.3, 37 °C; Hill coefficient(Phosphoenolpyruvate) 2.2, concentration(ADP) 0.0005 M, Km(Phosphoenolpyruvate) 0.00085 M, concentration(Phosphoenolpyruvate) 1e-05 to 0.01 M
  ADP + Phosphoenolpyruvate => Pyruvate + ATP; tissue liver; inhibited by Alanine; pH 7.3, 37 °C; concentration(Phosphoenolpyruvate) 1e-05 to 0.01 M, concentration(ADP) 0.0005 M, concentration(Alanine) 0.003 M, Km(Phosphoenolpyruvate) 0.0026 M, Hill coefficient(Phosphoenolpyruvate) 3.3
  Phosphoenolpyruvate + ADP => ATP + Pyruvate; tissue liver; pH 7.3, 37 °C; Hill coefficient(Phosphoenolpyruvate) 2.9, concentration(ATP) 0.001 M, Km(Phosphoenolpyruvate) 0.0015 M, concentration(Phosphoenolpyruvate) 1e-05 to 0.01 M, concentration(ADP) 0.0005 M
Lactococcus lactis subsp. cremoris: pyruvate kinase (EC 2.7.1.40), pyk (A2RKA3). Source: Activator specificity of pyruvate kinase from lactic streptococci (PMID 815244).
  Phosphoenolpyruvate + ADP => ATP + Pyruvate; rate law Activation; pH 7.5, 25 °C; Vmax 3.333e-05 mol s^-1 g^-1, Km(Phosphoenolpyruvate) 0.005 M, concentration(Phosphoenolpyruvate) 0.002 M, concentration(ADP) 0.005 M
  Phosphoenolpyruvate + ADP => Pyruvate + ATP; activated by D-Glucose 6-phosphate; rate law Activation; pH 7.5, 25 °C; Vmax 0.001317 mol s^-1 g^-1, Activation constant(D-Glucose 6-phosphate) 1.2e-05 M, concentration(Phosphoenolpyruvate) 0.002 M, Km(Phosphoenolpyruvate) 0.00014 M, concentration(ADP) 0.005 M, concentration(D-Glucose 6-phosphate) 0.002 M
  Phosphoenolpyruvate + ADP => ATP + Pyruvate; activated by D-Ribose 5-phosphate; rate law Activation; pH 7.5, 25 °C; concentration(D-Ribose 5-phosphate) 0.002 M, Km(Phosphoenolpyruvate) 0.00027 M, Vmax 0.001483 mol s^-1 g^-1, concentration(ADP) 0.005 M, Activation constant(D-Ribose 5-phosphate) 1.5e-05 M, concentration(Phosphoenolpyruvate) 0.002 M
  ADP + Phosphoenolpyruvate => Pyruvate + ATP; activated by 2-Deoxy-D-glucose 6-phosphate; rate law Activation; pH 7.5, 25 °C; concentration(Phosphoenolpyruvate) 0.002 M, concentration(2-Deoxy-D-glucose 6-phosphate) 0.002 M, Vmax 0.00135 mol s^-1 g^-1, Activation constant(2-Deoxy-D-glucose 6-phosphate) 1.5e-05 M, concentration(ADP) 0.005 M
  Phosphoenolpyruvate + ADP => Pyruvate + ATP; activated by D-Arabinose 5-phosphate; rate law Activation; pH 7.5, 25 °C; concentration(D-Arabinose 5-phosphate) 0.002 M, Vmax 0.001533 mol s^-1 g^-1, Activation constant(D-Arabinose 5-phosphate) 1.9e-05 M, concentration(ADP) 0.005 M, concentration(Phosphoenolpyruvate) 0.002 M
  ADP + Phosphoenolpyruvate => ATP + Pyruvate; activated by Glycerone phosphate; rate law Activation; pH 7.5, 25 °C; Activation constant(Glycerone phosphate) 2.5e-05 M, Km(Phosphoenolpyruvate) 0.00019 M, concentration(ADP) 0.005 M, Vmax 0.0013 mol s^-1 g^-1, concentration(Glycerone phosphate) 0.002 M, concentration(Phosphoenolpyruvate) 0.002 M
  ADP + Phosphoenolpyruvate => Pyruvate + ATP; activated by D-Fructose 6-phosphate; rate law Activation; pH 7.5, 25 °C; concentration(D-Fructose 6-phosphate) 0.002 M, concentration(Phosphoenolpyruvate) 0.002 M, Vmax 0.001533 mol s^-1 g^-1, Km(Phosphoenolpyruvate) 0.00018 M, Activation constant(D-Fructose 6-phosphate) 3e-05 M, concentration(ADP) 0.005 M
  ADP + Phosphoenolpyruvate => ATP + Pyruvate; activated by D-Erythrose 4-phosphate; rate law Activation; pH 7.5, 25 °C; concentration(Phosphoenolpyruvate) 0.002 M, Activation constant(D-Erythrose 4-phosphate) 3.2e-05 M, concentration(ADP) 0.005 M, concentration(D-Erythrose 4-phosphate) 0.002 M, Vmax 0.001183 mol s^-1 g^-1
  Phosphoenolpyruvate + ADP => Pyruvate + ATP; activated by D-Ribulose 5-phosphate; rate law Activation; pH 7.5, 25 °C; Activation constant(D-Ribulose 5-phosphate) 3.3e-05 M, concentration(D-Ribulose 5-phosphate) 0.002 M, concentration(Phosphoenolpyruvate) 0.002 M, concentration(ADP) 0.005 M, Vmax 0.001367 mol s^-1 g^-1
  ADP + Phosphoenolpyruvate => Pyruvate + ATP; activated by Glyceraldehyde 3-phosphate; rate law Activation; pH 7.5, 25 °C; concentration(Glyceraldehyde 3-phosphate) 0.002 M, Activation constant(Glyceraldehyde 3-phosphate) 3.4e-05 M, Vmax 0.00135 mol s^-1 g^-1, concentration(Phosphoenolpyruvate) 0.002 M, Km(Phosphoenolpyruvate) 0.00028 M, concentration(ADP) 0.005 M
  ADP + Phosphoenolpyruvate => Pyruvate + ATP; activated by FDP; rate law Activation; pH 7.5, 25 °C; concentration(ADP) 0.005 M, concentration(Phosphoenolpyruvate) 0.002 M, concentration(FDP) 0.002 M, Km(Phosphoenolpyruvate) 0.00024 M, Activation constant(FDP) 5.7e-05 M, Vmax 0.0009833 mol s^-1 g^-1
  Phosphoenolpyruvate + ADP => Pyruvate + ATP; activated by 2-Deoxy-D-ribose 5-phosphate; rate law Activation; pH 7.5, 25 °C; Vmax 0.0009333 mol s^-1 g^-1, concentration(Phosphoenolpyruvate) 0.002 M, concentration(2-Deoxy-D-ribose 5-phosphate) 0.002 M, concentration(ADP) 0.005 M, Activation constant(2-Deoxy-D-ribose 5-phosphate) 6.5e-05 M
  ADP + Phosphoenolpyruvate => Pyruvate + ATP; activated by D-Xylulose 5-phosphate; rate law Activation; pH 7.5, 25 °C; concentration(D-Xylulose 5-phosphate) 0.002 M, concentration(Phosphoenolpyruvate) 0.002 M, Vmax 0.001467 mol s^-1 g^-1, Activation constant(D-Xylulose 5-phosphate) 0.00012 M, concentration(ADP) 0.005 M
  ADP + Phosphoenolpyruvate => ATP + Pyruvate; activated by D-Sedoheptulose 1,7-bisphosphate; rate law Activation; pH 7.5, 25 °C; concentration(Phosphoenolpyruvate) 0.002 M, Vmax 0.0012 mol s^-1 g^-1, concentration(D-Sedoheptulose 1,7-bisphosphate) 0.002 M, concentration(ADP) 0.005 M, Activation constant(D-Sedoheptulose 1,7-bisphosphate) 0.00016 M
  ADP + Phosphoenolpyruvate => Pyruvate + ATP; activated by D-Tagatose 6-phosphate; rate law Activation; pH 7.5, 25 °C; Activation constant(D-Tagatose 6-phosphate) 0.00018 M, Km(Phosphoenolpyruvate) 0.00029 M, Vmax 0.00125 mol s^-1 g^-1, concentration(D-Tagatose 6-phosphate) 0.002 M, concentration(ADP) 0.005 M, concentration(Phosphoenolpyruvate) 0.002 M
  Phosphoenolpyruvate + ADP => Pyruvate + ATP; activated by D-Glucosamine 6-phosphate; rate law Activation; pH 7.5, 25 °C; Activation constant(D-Glucosamine 6-phosphate) 0.00023 M, concentration(Phosphoenolpyruvate) 0.002 M, Vmax 0.001317 mol s^-1 g^-1, concentration(D-Glucosamine 6-phosphate) 0.002 M, concentration(ADP) 0.005 M
  Phosphoenolpyruvate + ADP => ATP + Pyruvate; activated by D-Sedoheptulose 7-phosphate; rate law Activation; pH 7.5, 25 °C; Vmax 0.001067 mol s^-1 g^-1, concentration(Phosphoenolpyruvate) 0.002 M, Activation constant(D-Sedoheptulose 7-phosphate) 0.00036 M, concentration(ADP) 0.005 M, concentration(D-Sedoheptulose 7-phosphate) 0.002 M
  ADP + Phosphoenolpyruvate => Pyruvate + ATP; activated by D-Mannose 6-phosphate; rate law Activation; pH 7.5, 25 °C; concentration(ADP) 0.005 M, Activation constant(D-Mannose 6-phosphate) 0.00041 M, Vmax 0.0012 mol s^-1 g^-1, concentration(Phosphoenolpyruvate) 0.002 M, concentration(D-Mannose 6-phosphate) 0.002 M
  Phosphoenolpyruvate + ADP => ATP + Pyruvate; activated by D-Tagatose 1,6-bisphosphate; rate law Activation; pH 7.5, 25 °C; concentration(D-Tagatose 1,6-bisphosphate) 0.002 M, Activation constant(D-Tagatose 1,6-bisphosphate) 0.00044 M, concentration(Phosphoenolpyruvate) 0.002 M, concentration(ADP) 0.005 M, Km(Phosphoenolpyruvate) 0.00037 M, Vmax 0.001117 mol s^-1 g^-1
  ADP + Phosphoenolpyruvate => Pyruvate + ATP; activated by D-Galactose 6-phosphate; rate law Activation; pH 7.5, 25 °C; Vmax 0.00115 mol s^-1 g^-1, concentration(ADP) 0.005 M, concentration(D-Galactose 6-phosphate) 0.002 M, Km(Phosphoenolpyruvate) 0.00033 M, Activation constant(D-Galactose 6-phosphate) 0.00045 M, concentration(Phosphoenolpyruvate) 0.002 M
  Phosphoenolpyruvate + ADP => ATP + Pyruvate; activated by alpha-Glycerol phosphate; rate law Activation; pH 7.5, 25 °C; concentration(Phosphoenolpyruvate) 0.002 M, Vmax 0.001267 mol s^-1 g^-1, concentration(alpha-Glycerol phosphate) 0.002 M, Activation constant(alpha-Glycerol phosphate) 0.00053 M, concentration(ADP) 0.005 M
Lactococcus lactis subsp. lactis: pyruvate kinase (EC 2.7.1.40).
  ADP + Phosphoenolpyruvate => Pyruvate + ATP; pH 7.2, 30 °C; concentration(Phosphoenolpyruvate) 0 to 0.006 M, Km(ADP) 0.004 M, Km(Phosphoenolpyruvate) 0.001 M
  Pyruvate + ATP => ADP + Phosphoenolpyruvate; rate law Inhibition; pH 7.2, 30 °C; Ki(Iodoacetic acid) 0.145 M, concentration(Iodoacetic acid) 0.05 to 0.35 M